Fatty acid biosynthesis in Xylella fastidiosa
Subsystem of Oliveira2022 - GSM Model of the Xylella fastidiosa’s_iMS508 (BioModels MODEL2205020002), a genome-scale metabolic model of Xylella fastidiosa. It holds 48 reactions and 12 genes.

1. (3R)-3-Hydroxyoctanoyl-[acyl-carrierprotein]<=>trans-Oct-2-enoyl-[acp]+H2O, EC 2.3.1.86, 2.3.1.85, 4.2.1.59
   (3R)-3-Hydroxyoctanoyl-[acyl-carrier protein] <-> trans-Oct-2-enoyl-[acp] + H2O  (cytoplasmic)
   Genes: fabA [B9J09_RS02255] or fabZ [B9J09_RS09435]

2. Octanoyl-[acp]+NAD+<=>trans-Oct-2-enoyl-[acp]+NADH+H+, EC 1.3.1.9
   Octanoyl-[acp] + NAD+ <-> trans-Oct-2-enoyl-[acp] + NADH + H+  (cytoplasmic)
   Genes: B9J09_RS06005

3. Dodecanoyl-[acyl-carrierprotein]+NAD+<=>trans-Dodec-2-enoyl-[acp]+NADH+H+, EC 1.3.1.9
   Dodecanoyl-[acyl-carrier protein] + NAD+ <-> trans-Dodec-2-enoyl-[acp] + NADH + H+  (cytoplasmic)
   Genes: B9J09_RS06005

4. (R)-3-Hydroxydodecanoyl-[acp]<=>trans-Dodec-2-enoyl-[acp]+H2O, EC 2.3.1.86, 2.3.1.85, 4.2.1.59
   (R)-3-Hydroxydodecanoyl-[acp] <-> trans-Dodec-2-enoyl-[acp] + H2O  (cytoplasmic)
   Genes: fabA [B9J09_RS02255] or fabZ [B9J09_RS09435]

5. (3R)-3-Hydroxypalmitoyl-[acyl-carrierprotein]+NADP+<=>3-Oxohexadecanoyl-[acp]+NADPH+H+, EC 1.1.1.100, 2.3.1.86, 2.3.1.85
   (3R)-3-Hydroxypalmitoyl-[acyl-carrier protein] + NADP+ <-> NADPH + 3-Oxohexadecanoyl-[acp] + H+  (cytoplasmic)
   Genes: fabG [B9J09_RS00765] or B9J09_RS02620 or B9J09_RS01450

6. (R)-3-Hydroxyhexanoyl-[acp]<=>trans-Hex-2-enoyl-[acp]+H2O, EC 2.3.1.86, 2.3.1.85, 4.2.1.59
   (R)-3-Hydroxyhexanoyl-[acp] <-> H2O + trans-Hex-2-enoyl-[acp]  (cytoplasmic)
   Genes: fabA [B9J09_RS02255] or fabZ [B9J09_RS09435]

7. Hexanoyl-[acp]+NAD+<=>trans-Hex-2-enoyl-[acp]+NADH+H+, EC 1.3.1.9
   Hexanoyl-[acp] + NAD+ <-> NADH + trans-Hex-2-enoyl-[acp] + H+  (cytoplasmic)
   Genes: B9J09_RS06005

8. Hexanoyl-[acp]+Malonyl-[acyl-carrierprotein]=>3-Oxooctanoyl-[acp]+CO2+Acyl-carrierprotein, EC 2.3.1.179
   Hexanoyl-[acp] + Malonyl-[acyl-carrier protein] -> CO2 + 3-Oxooctanoyl-[acp] + Acyl-carrier protein  (periplasmic)
   Genes: B9J09_RS02630

9. Hexadecanoyl-[acp]+Malonyl-[acyl-carrierprotein]<=>3-Oxostearoyl-[acp]+Acyl-carrierprotein+CO2, EC 2.3.1.179
   Malonyl-[acyl-carrier protein] + Hexadecanoyl-[acp] <-> 3-Oxostearoyl-[acp] + CO2 + Acyl-carrier protein  (periplasmic)
   Genes: B9J09_RS02630 or B9J09_RS06660

10. Tetradecanoyl-[acp]+Malonyl-[acyl-carrierprotein]=>3-Oxohexadecanoyl-[acp]+CO2+Acyl-carrierprotein, EC 2.3.1.179
   Malonyl-[acyl-carrier protein] + Tetradecanoyl-[acp] -> 3-Oxohexadecanoyl-[acp] + CO2 + Acyl-carrier protein  (periplasmic)
   Genes: B9J09_RS02630

11. Decanoyl-[acp]+Malonyl-[acyl-carrierprotein]=>3-Oxododecanoyl-[acp]+CO2+Acyl-carrierprotein, EC 2.3.1.179
   Decanoyl-[acp] + Malonyl-[acyl-carrier protein] -> CO2 + 3-Oxododecanoyl-[acp] + Acyl-carrier protein  (periplasmic)
   Genes: B9J09_RS02630

12. Butyryl-[acp]+Malonyl-[acyl-carrierprotein]=>3-Oxohexanoyl-[acp]+CO2+Acyl-carrierprotein, EC 2.3.1.179
   Butyryl-[acp] + Malonyl-[acyl-carrier protein] -> 3-Oxohexanoyl-[acp] + CO2 + Acyl-carrier protein  (periplasmic)
   Genes: B9J09_RS02630

13. (3R)-3-Hydroxytetradecanoyl-[acyl-carrierprotein]<=>trans-Tetradec-2-enoyl-[acp]+H2O, EC 2.3.1.86, 2.3.1.85, 4.2.1.59
   (3R)-3-Hydroxytetradecanoyl-[acyl-carrier protein] <-> trans-Tetradec-2-enoyl-[acp] + H2O  (cytoplasmic)
   Genes: fabA [B9J09_RS02255] or fabZ [B9J09_RS09435]

14. Tetradecanoyl-[acp]+NAD+<=>trans-Tetradec-2-enoyl-[acp]+NADH+H+, EC 1.3.1.9
   NAD+ + Tetradecanoyl-[acp] <-> trans-Tetradec-2-enoyl-[acp] + NADH + H+  (cytoplasmic)
   Genes: B9J09_RS06005

15. (3R)-3-Hydroxydecanoyl-[acyl-carrierprotein]<=>trans-Dec-2-enoyl-[acp]+H2O, EC 2.3.1.86, 2.3.1.85, 4.2.1.59
   (3R)-3-Hydroxydecanoyl-[acyl-carrier protein] <-> trans-Dec-2-enoyl-[acp] + H2O  (cytoplasmic)
   Genes: fabA [B9J09_RS02255] or fabZ [B9J09_RS09435]

16. trans-Dec-2-enoyl-[acp]<=>cis-Dec-3-enoyl-[acp], EC 5.3.3.14
   trans-Dec-2-enoyl-[acp] <-> cis-Dec-3-enoyl-[acp]  (cytoplasmic)
   Genes: fabA [B9J09_RS02255]

17. Decanoyl-[acp]+NAD+<=>trans-Dec-2-enoyl-[acp]+NADH+H+, EC 1.3.1.9
   Decanoyl-[acp] + NAD+ <-> trans-Dec-2-enoyl-[acp] + NADH + H+  (cytoplasmic)
   Genes: B9J09_RS06005

18. Hexadecanoyl-[acp]+2Reducedferredoxin+Oxygen+2H+<=>Hexadecenoyl-[acyl-carrierprotein]+2Oxidizedferredoxin+2H2O, EC 1.14.19.2
   Oxygen + 2 Reduced ferredoxin + Hexadecanoyl-[acp] + 2 H+ <-> Hexadecenoyl-[acyl-carrier protein] + 2 Oxidized ferredoxin + 2 H2O  (cytoplasmic)

19. Oleoyl-[acyl-carrierprotein]+2Reducedferredoxin+Oxygen+2H+<=>Linoleoyl-[acyl-carrierprotein]+2Oxidizedferredoxin+2H2O
   Oleoyl-[acyl-carrier protein] + Oxygen + 2 Reduced ferredoxin + 2 H+ <-> 2 Oxidized ferredoxin + 2 H2O + Linoleoyl-[acyl-carrier protein]  (cytoplasmic)

20. (3R)-3-Hydroxypalmitoyl-[acyl-carrierprotein]<=>trans-Hexadec-2-enoyl-[acp]+H2O, EC 2.3.1.86, 2.3.1.85, 4.2.1.59
   (3R)-3-Hydroxypalmitoyl-[acyl-carrier protein] <-> trans-Hexadec-2-enoyl-[acp] + H2O  (cytoplasmic)
   Genes: fabA [B9J09_RS02255] or fabZ [B9J09_RS09435]

21. Hexadecanoyl-[acp]+NAD+<=>trans-Hexadec-2-enoyl-[acp]+NADH+H+, EC 1.3.1.9
   Hexadecanoyl-[acp] + NAD+ <-> trans-Hexadec-2-enoyl-[acp] + NADH + H+  (cytoplasmic)
   Genes: B9J09_RS06005

22. (3R)-3-Hydroxybutanoyl-[acyl-carrierprotein]+NADP+<=>Acetoacetyl-[acp]+NADPH+H+, EC 1.1.1.100, 2.3.1.86, 2.3.1.85
   NADP+ + (3R)-3-Hydroxybutanoyl-[acyl-carrier protein] <-> NADPH + Acetoacetyl-[acp] + H+  (cytoplasmic)
   Genes: fabG [B9J09_RS00765] or B9J09_RS02620 or B9J09_RS01450

23. Acetyl-CoA+Malonyl-[acyl-carrierprotein]<=>Acetoacetyl-[acp]+CoA+CO2, EC 2.3.1.180
   Malonyl-[acyl-carrier protein] + Acetyl-CoA <-> CoA + CO2 + Acetoacetyl-[acp]  (cytoplasmic)
   Genes: fabH [B9J09_RS06085]

24. ATP+Acetyl-CoA+HCO3-+H+=>ADP+Orthophosphate+Malonyl-CoA, EC 6.4.1.2
   ATP + HCO3- + H+ + Acetyl-CoA -> ADP + Orthophosphate + Malonyl-CoA  (cytoplasmic)
   Genes: B9J09_RS00210

25. Malonyl-CoA+Acyl-carrierprotein=>CoA+Malonyl-[acyl-carrierprotein], EC 2.3.1.86, 2.3.1.85, 2.3.1.39
   Malonyl-CoA + Acyl-carrier protein -> Malonyl-[acyl-carrier protein] + CoA  (cytoplasmic)
   Genes: B9J09_RS02615

26. Butyryl-[acp]+Malonyl-[acyl-carrierprotein]=>3-Oxohexanoyl-[acp]+CO2+Acyl-carrierprotein, EC 2.3.1.179, 2.3.1.86, 2.3.1.85, 2.3.1.41
   Malonyl-[acyl-carrier protein] + Butyryl-[acp] -> CO2 + 3-Oxohexanoyl-[acp] + Acyl-carrier protein  (cytoplasmic)
   Genes: B9J09_RS02630

27. Hexadecanoyl-[acp]+Malonyl-[acyl-carrierprotein]<=>3-Oxostearoyl-[acp]+Acyl-carrierprotein+CO2, EC 2.3.1.199, 2.3.1.179, 2.3.1.41
   Malonyl-[acyl-carrier protein] + Hexadecanoyl-[acp] <-> CO2 + 3-Oxostearoyl-[acp] + Acyl-carrier protein  (cytoplasmic)
   Genes: B9J09_RS02630 or fabH [B9J09_RS04825] or B9J09_RS06660

28. 3-Oxostearoyl-[acp]+NADPH+H+<=>(R)-3-Hydroxyoctadecanoyl-[acp]+NADP+, EC 1.1.1.100
   NADPH + 3-Oxostearoyl-[acp] + H+ <-> NADP+ + (R)-3-Hydroxyoctadecanoyl-[acp]  (cytoplasmic)
   Genes: fabG [B9J09_RS00765] or B9J09_RS01450 or B9J09_RS02620

29. (R)-3-Hydroxyoctadecanoyl-[acp]<=>(2E)-Octadecenoyl-[acp]+H2O, EC 4.2.1.59
   (R)-3-Hydroxyoctadecanoyl-[acp] <-> (2E)-Octadecenoyl-[acp] + H2O  (cytoplasmic)
   Genes: fabZ [B9J09_RS09435]

30. (2E)-Octadecenoyl-[acp]+NADH+H+<=>Octadecanoyl-[acyl-carrierprotein]+NAD+, EC 1.3.1.9
   (2E)-Octadecenoyl-[acp] + NADH + H+ <-> Octadecanoyl-[acyl-carrier protein] + NAD+  (cytoplasmic)
   Genes: B9J09_RS06005

31. Octadecanoyl-[acyl-carrierprotein]+2Reducedferredoxin+Oxygen+2H+=>Oleoyl-[acyl-carrierprotein]+2Oxidizedferredoxin+2H2O, EC 1.14.19.2
   Oxygen + Octadecanoyl-[acyl-carrier protein] + 2 Reduced ferredoxin + 2 H+ -> Oleoyl-[acyl-carrier protein] + 2 Oxidized ferredoxin + 2 H2O  (cytoplasmic)

32. (R)-3-Hydroxyhexanoyl-[acp]+NADP+<=>3-Oxohexanoyl-[acp]+NADPH+H+, EC 1.1.1.100, 2.3.1.86, 2.3.1.85
   NADP+ + (R)-3-Hydroxyhexanoyl-[acp] <-> NADPH + 3-Oxohexanoyl-[acp] + H+  (cytoplasmic)
   Genes: fabG [B9J09_RS00765] or B9J09_RS02620 or B9J09_RS01450

33. Hexanoyl-[acp]+Malonyl-[acyl-carrierprotein]=>3-Oxooctanoyl-[acp]+CO2+Acyl-carrierprotein, EC 2.3.1.179, 2.3.1.86, 2.3.1.85, 2.3.1.41
   Hexanoyl-[acp] + Malonyl-[acyl-carrier protein] -> 3-Oxooctanoyl-[acp] + CO2 + Acyl-carrier protein  (cytoplasmic)
   Genes: B9J09_RS02630

34. (3R)-3-Hydroxyoctanoyl-[acyl-carrierprotein]+NADP+<=>3-Oxooctanoyl-[acp]+NADPH+H+, EC 1.1.1.100, 2.3.1.86, 2.3.1.85
   NADP+ + (3R)-3-Hydroxyoctanoyl-[acyl-carrier protein] <-> 3-Oxooctanoyl-[acp] + NADPH + H+  (cytoplasmic)
   Genes: fabG [B9J09_RS00765] or B9J09_RS02620 or B9J09_RS01450

35. Tetradecanoyl-[acp]+Malonyl-[acyl-carrierprotein]=>3-Oxohexadecanoyl-[acp]+CO2+Acyl-carrierprotein, EC 2.3.1.179, 2.3.1.86, 2.3.1.85, 2.3.1.41
   Malonyl-[acyl-carrier protein] + Tetradecanoyl-[acp] -> CO2 + 3-Oxohexadecanoyl-[acp] + Acyl-carrier protein  (cytoplasmic)
   Genes: B9J09_RS02630

36. Decanoyl-[acp]+Malonyl-[acyl-carrierprotein]=>3-Oxododecanoyl-[acp]+CO2+Acyl-carrierprotein, EC 2.3.1.179, 2.3.1.86, 2.3.1.85, 2.3.1.41
   Malonyl-[acyl-carrier protein] + Decanoyl-[acp] -> 3-Oxododecanoyl-[acp] + CO2 + Acyl-carrier protein  (cytoplasmic)
   Genes: B9J09_RS02630

37. (R)-3-Hydroxydodecanoyl-[acp]+NADP+<=>3-Oxododecanoyl-[acp]+NADPH+H+, EC 1.1.1.100, 2.3.1.86, 2.3.1.85
   NADP+ + (R)-3-Hydroxydodecanoyl-[acp] <-> NADPH + 3-Oxododecanoyl-[acp] + H+  (cytoplasmic)
   Genes: fabG [B9J09_RS00765] or B9J09_RS02620 or B9J09_RS01450

38. Octanoyl-[acp]+Malonyl-[acyl-carrierprotein]=>3-Oxodecanoyl-[acp]+CO2+Acyl-carrierprotein, EC 2.3.1.179, 2.3.1.86, 2.3.1.85, 2.3.1.41
   Malonyl-[acyl-carrier protein] + Octanoyl-[acp] -> 3-Oxodecanoyl-[acp] + CO2 + Acyl-carrier protein  (cytoplasmic)
   Genes: B9J09_RS02630

39. (3R)-3-Hydroxydecanoyl-[acyl-carrierprotein]+NADP+<=>3-Oxodecanoyl-[acp]+NADPH+H+, EC 1.1.1.100, 2.3.1.86, 2.3.1.85
   NADP+ + (3R)-3-Hydroxydecanoyl-[acyl-carrier protein] <-> NADPH + 3-Oxodecanoyl-[acp] + H+  (cytoplasmic)
   Genes: fabG [B9J09_RS00765] or B9J09_RS02620 or B9J09_RS01450

40. Acetyl-[acyl-carrierprotein]+Malonyl-[acyl-carrierprotein]=>Acetoacetyl-[acp]+CO2+Acyl-carrierprotein, EC 2.3.1.179, 2.3.1.86, 2.3.1.85, 2.3.1.41
   Malonyl-[acyl-carrier protein] + Acetyl-[acyl-carrier protein] -> CO2 + Acetoacetyl-[acp] + Acyl-carrier protein  (cytoplasmic)
   Genes: B9J09_RS02630

41. Dodecanoyl-[acyl-carrierprotein]+Malonyl-[acyl-carrierprotein]=>3-Oxotetradecanoyl-[acp]+CO2+Acyl-carrierprotein, EC 2.3.1.179, 2.3.1.86, 2.3.1.85, 2.3.1.41
   Malonyl-[acyl-carrier protein] + Dodecanoyl-[acyl-carrier protein] -> 3-Oxotetradecanoyl-[acp] + CO2 + Acyl-carrier protein  (cytoplasmic)
   Genes: B9J09_RS02630

42. (3R)-3-Hydroxytetradecanoyl-[acyl-carrierprotein]+NADP+<=>3-Oxotetradecanoyl-[acp]+NADPH+H+, EC 1.1.1.100, 2.3.1.86, 2.3.1.85
   NADP+ + (3R)-3-Hydroxytetradecanoyl-[acyl-carrier protein] <-> NADPH + 3-Oxotetradecanoyl-[acp] + H+  (cytoplasmic)
   Genes: fabG [B9J09_RS00765] or B9J09_RS02620 or B9J09_RS01450

43. Dodecanoyl-[acyl-carrierprotein]+Malonyl-[acyl-carrierprotein]=>3-Oxotetradecanoyl-[acp]+CO2+Acyl-carrierprotein, EC 2.3.1.179
   Dodecanoyl-[acyl-carrier protein] + Malonyl-[acyl-carrier protein] -> CO2 + 3-Oxotetradecanoyl-[acp] + Acyl-carrier protein  (periplasmic)
   Genes: B9J09_RS02630

44. ATP+Hexadecanoicacid+CoA=>AMP+Palmitoyl-CoA+Diphosphate, EC 6.2.1.3
   CoA + Hexadecanoic acid + ATP -> Diphosphate + Palmitoyl-CoA + AMP  (cytoplasmic)
   Genes: B9J09_RS01275

45. Acetyl-[acyl-carrierprotein]+Malonyl-[acyl-carrierprotein]=>Acetoacetyl-[acp]+CO2+Acyl-carrierprotein, EC 2.3.1.179
   Acetyl-[acyl-carrier protein] + Malonyl-[acyl-carrier protein] -> CO2 + Acetoacetyl-[acp] + Acyl-carrier protein  (periplasmic)
   Genes: B9J09_RS02630

46. Butyryl-[acp]+NAD+<=>But-2-enoyl-[acyl-carrierprotein]+NADH+H+, EC 1.3.1.9
   NAD+ + Butyryl-[acp] <-> But-2-enoyl-[acyl-carrier protein] + NADH + H+  (cytoplasmic)
   Genes: B9J09_RS06005

47. (3R)-3-Hydroxybutanoyl-[acyl-carrierprotein]<=>But-2-enoyl-[acyl-carrierprotein]+H2O, EC 2.3.1.86, 2.3.1.85, 4.2.1.59
   (3R)-3-Hydroxybutanoyl-[acyl-carrier protein] <-> But-2-enoyl-[acyl-carrier protein] + H2O  (cytoplasmic)
   Genes: fabA [B9J09_RS02255] or fabZ [B9J09_RS09435]

48. Octanoyl-[acp]+Malonyl-[acyl-carrierprotein]=>3-Oxodecanoyl-[acp]+CO2+Acyl-carrierprotein, EC 2.3.1.179
   Octanoyl-[acp] + Malonyl-[acyl-carrier protein] -> 3-Oxodecanoyl-[acp] + CO2 + Acyl-carrier protein  (periplasmic)
   Genes: B9J09_RS02630

Genes: B9J09_RS02630, fabH, fabA, fabZ, B9J09_RS06005, fabG, B9J09_RS01450, B9J09_RS02620, B9J09_RS02615, B9J09_RS06660, B9J09_RS00210, B9J09_RS01275